Reaction catalysed:
- L-methionine + S-adenosyl-L-methionine = S-methyl-L-methionine + S-adenosyl-L-homocysteine
Rhea reactions: L-methionine + S-adenosyl-L-methionine = S-methyl-L-methionine + S-adenosyl-L-homocysteine (RHEA:13761)

Swiss-Prot proteins (4 in 4 organisms):
- Arabidopsis thaliana (Mouse-ear cress): MMT1 (Q9LTB2)
- Hordeum vulgare (Barley): MMT1 (Q9MBC2)
- Wollastonia biflora (Beach sunflower) (Wedelia biflora): MMT1 (Q9SWR3)
- Zea mays (Maize): MMT1 (Q8W519)

This is EC 2.1.1.12, methionine S-methyltransferase.
Class: Transferases (EC 2.-.-.-) > Transferring one-carbon groups (EC 2.1.-.-) > Methyltransferases (EC 2.1.1.-)
